Ortholog: (E)-gamma-bisabolene synthase
KEGG ortholog K15796
Symbol: TPS3
EC: 4.2.3.59

Reactions catalysed:
  trans,trans-Farnesyl diphosphate <=> (E)-gamma-Bisabolene + Diphosphate (R09619)

Pathways:
  Sesquiterpenoid and triterpenoid biosynthesis (map00909)

Functional classification:
  Enzymes > 4. Lyases > 4.2  Carbon-oxygen lyases > 4.2.3  Acting on phosphates > 4.2.3.59  (E)-gamma-bisabolene synthase

References:
  Huber DP et al. Characterization of four terpene synthase cDNAs from methyl jasmonate-induced Douglas-fir, Pseudotsuga menziesii. Phytochemistry 66:1427-39 (2005) doi:10.1016/j.phytochem.2005.04.030
